# CD96
Organism: Homo sapiens
Identifier: P40200
Protein name: T-cell surface protein tactile

Regulation collected from pathway and interaction resources:
- PVR (Poliovirus receptor) acts on CD96 [CellPhoneDB, HINT, HPRD, ICELLNET, UniProt, Wojtowicz2020, connectomeDB2020; PMID 30528596, 33961781, 19056733, 9626554, 24658051, 17971293]
- NECTIN1 (Nectin-1) acts on CD96 [CellPhoneDB, ICELLNET, connectomeDB2020; PMID 17971293, 23027581, 30759143, 26927206]
- NECTIN2 (Nectin-2) acts on CD96 [Baccin2019, ICELLNET, connectomeDB2020; PMID 17971293, 27192565, 30888046]
- NAALADL1 (Aminopeptidase NAALADL1) acts on CD96 [Cellinker; PMID 32589946]
- AR (Androgen receptor) regulates transcription of CD96 [HTRIdb; PMID 20610535]
- E2F4 (Transcription factor E2F4) regulates transcription of CD96 [HTRIdb; PMID 17531812]
- FOXP3 (Forkhead box protein P3) regulates transcription of CD96 [HTRIdb; PMID 20554955]
- hsa-miR-221* targets the mRNA of CD96 [miRTarBase; PMID 36499501]
- Small molecules without a cited paper, each acts on CD96: 60953 [CancerDrugsDB]

Intercellular roles and location: adhesion, cell adhesion, cell surface, cell surface ligand, extracellular, intracellular, plasma membrane, plasma membrane transmembrane, receptor, transmembrane, transmembrane predicted